Regulon: RocR regulon
Species: Bacillus clausii KSM-K16
Database: RegPrecise 3
Biological process: Arginine degradation; Ornithine degradation
Effector: Ornithine; L-citrulline
Regulator family: Fis
Regulator locus tag: ABC0016
Regulog: RocR - Bacillales
Regulator type: Transcription factor
Regulation mode: activator
Size: 2 genes in 2 operons
Method: comparative genomics reconstruction; positions are relative to the first gene's start codon

Regulated operons:
- rocD. Sites: CGCAAAAA-(1)-ATTTTTCG at -173 (score 8.5); TGCAAAAA-(1)-TTTTTTCT at -140 (score 7.7). Genes: rocD (ABC0017): Ornithine aminotransferase (EC 2.6.1.13).
- rocR. Sites: AGAAAAAA-(1)-TTTTTGCA at -95 (score 7.7); CGAAAAAT-(1)-TTTTTGCG at -62 (score 8.5). Genes: rocR (ABC0016): Transcriptional activator of arginine utilization, Fis family.
